# PdxR regulon

Organism: Thauera sp. MZ1T
Source: RegPrecise 3
Regulator type: Transcription factor
Size: 5 genes in 1 operons
Method: comparative genomics reconstruction; positions are relative to the first gene's start codon

Regulated operons:
Operon PF03594-PF01168-PF00117-PF00202-glyA
  Site: AATTGGCCGG-(13)-AAGTGGTGGG-(6)-CGGGCCATTT at -113 (score 13.6)
  PF03594 (Tmz1t_0985): Putative pyridoxine transport protein
  PF01168 (Tmz1t_0984): PLP-binding protein involved in PLP homeostasis
  PF00117 (Tmz1t_0983): Glutamine amidotransferase type 1
  PF00202 (Tmz1t_0982): Pyridoxal phosphate-dependent transferase
  glyA (Tmz1t_0981): Serine hydroxymethyltransferase (EC 2.1.2.1)

Biological process: Pyridoxine/pyridoxal homeostasis
Regulator family: GntR/MocR
Regulator locus tag: Tmz1t_0986
Regulog: PdxR - Various betaproteobacteria
